A pathway in Homo sapiens.

Interactions (the order is not curated; it follows the arrows of the diagram):
1. Lipid coat -> vesicle
2. vesicle -> SARS-CoV 2 mRNA
3. SARS-CoV 2 mRNA drives transcription or translation of Spike Protein
4. SARS-CoV 2 mRNA binds MDA5 (IFIH1) (PMID 34158390)
5. SARS-CoV 2 mRNA binds RIG-I (DDX58) (RIGI) (PMID 34158390)
6. Spike Protein is required for S peptide presentation (MR1)
7. S peptide presentation (MR1) binds T cell receptor (TRAC)
8. MDA5 (IFIH1) binds MAVS [mitochondria]
9. MAVS [mitochondria] is required for NF-kB (TNFRSF11A)
10. MAVS [mitochondria] is required for IRF3
11. MAVS [mitochondria] is required for IRF-7 (IRF7)
12. NF-kB (TNFRSF11A) binds Proinflammatory cytokine genes [nucleus]
13. Proinflammatory cytokine genes [nucleus] drives transcription or translation of Proinflammatory cytokines (PMID 34158390)
14. IRF3 binds ISRE [nucleus]
15. ISRE [nucleus] drives transcription or translation of Type 1 IFNs (PMID 34158390)
16. IRF-7 (IRF7) binds ISRE [nucleus]
17. RIG-I (DDX58) (RIGI) binds MAVS [mitochondria]
18. cell is required for Humoral immunity (PMID 34158390)
19. Type 1 IFNs binds IFN-1 receptor
20. SARS-CoV 2 mRNA [vesicle] binds TLR7 [vesicle]
21. SARS-CoV 2 mRNA [vesicle] binds TLR3 [vesicle]
22. SARS-CoV 2 mRNA [vesicle] binds TLR8 [vesicle]
23. TLR7 [vesicle] is required for NF-kB (TNFRSF11A)
24. TLR7 [vesicle] is required for IRF3 (PMID 34158390)
25. TLR7 [vesicle] is required for IRF-7 (IRF7)
26. TLR3 [vesicle] is required for NF-kB (TNFRSF11A)
27. TLR3 [vesicle] is required for IRF3
28. TLR3 [vesicle] is required for IRF-7 (IRF7)
29. TLR8 [vesicle] is required for NF-kB (TNFRSF11A)
30. TLR8 [vesicle] is required for IRF3
31. TLR8 [vesicle] is required for IRF-7 (IRF7)
32. S peptide presentation (MR1) binds T cell receptor (TRAC) (PMID 34158390)
33. cell is required for Cellular immunity (PMID 34158390)
34. Type 1 IFNs binds IFN-1 receptor (PMID 34158390)

Also drawn, without a connecting line: SARS-CoV 2 mRNA [vesicle]

Genes and proteins (12): S, MR1, MAVS, IRF7, IRF3, RIGI, IFIH1, TRAC, TLR3, TNFRSF11A, TLR7, TLR8

Pathway name: mRNA vaccine activation of dendritic cell and induction of IFN-1
Homo sapiens pathway, WikiPathways WP5187
Classified as: disease pathway; COVID-19; dendritic cell; CD8-positive, alpha-beta T cell; CD4-positive, alpha-beta T cell

After uptake, mRNA is translated into spike protein and presented as cell-surface MHC-bound peptides to CD4+ and CD8+ T cells. Cytosolic sensing of RNA by RIG-I and MDA5 plus TLR binding within endosomes leads to activation of IFN regulatory factor 3/7 (IRF3/7) and nuclear factor κB (NF-κB), which bind to DNA inducing gene transcription, and production of IFN-I and proinflammatory cytokines, respectively

Diagram labels: mRNA vaccine; Dendritic cell; CD4+ T cell; Endosome; CD8+ T cell; Nucleus
References:
- Sprent J et al. (2021) COVID-19 vaccine side effects: The positives about feeling bad. Sci Immunol. PMID 34158390